Reaction: Beta-D-Fructose 6-phosphate [side 1] + phosphate [side 2] = Beta-D-Fructose 6-phosphate [side 2] + phosphate [side 1]
Mass and charge balanced. Transport between compartments.
Compounds:
- Beta-D-Fructose 6-phosphate (MNXM730218; biggM:f6p_B)
- phosphate (MNXM9; chebi:43474), HO4P, charge -2, SMILES [H]OP(=O)([O-])[O-]

The same reaction in each source database:
- BiGG: Beta-D-Fructose 6-phosphate [cytosol] + Phosphate [chloroplast] = Phosphate [cytosol] + Beta-D-Fructose 6-phosphate [chloroplast]

Names: Fructose-6-phosphate transport via hexose-phosphate translocator, chloroplast

Source identifiers: BiGG F6P_pi_thi
MetaNetX MNXR99078
